Regulator: TLR1-TLR10 toll-like receptor complex
Type: complex
Organism: Homo sapiens
Identifier: SIGNOR-C713
Members: TLR10, TLR1

Targets:
1. TLR1-TLR10 toll-like receptor complex (complex) stabilizes IKBKB by binding. PMID 34180006